Organism: Homo sapiens
Source: PhosphoSitePlus regulatory sites

Modified sites with a known effect (1):
- Y139 phosphorylation: ILLTIDRyLAIVHAV | domain 7tm_1 | function: molecular association, regulation | protein binding: JAK2 (induced); STAT3 (induced); G-alpha i2 (induced) | PMID 9670957

Protein: CCR2 (C-C motif chemokine receptor 2)
Protein type: GPCR, family 1; Membrane protein, integral; Membrane protein, multi-pass; Receptor, GPCR
UniProt: P41597
